Curated chemical-gene interactions, Comparative Toxicogenomics Database
Organism: Homo sapiens

Effects on cell and tissue processes:
- [shuanghuang shengbai affects pteridine metabolic process] which affects the abundance of the compound, in Lung, Cell Line, Tumor (PMID 36933457)

Compound: 7,8-dimethylalloxazine (MeSH C001559)
